References for The Nucleobase:Cation Symporter-1 (NCS1) Family (TC 2.A.39)
============================================================

Belenky, P.A., T.G. Moga, and C. Brenner. (2008). Saccharomyces cerevisiae YOR071C encodes the high affinity nicotinamide riboside transporter Nrt1. J. Biol. Chem. 283: 8075-8079.
Danielsen, S., M. Kilstrup, K. Barilla, B. Jochimsen, and J. Neuhard. (1992). Characterization of the Escherichia coli codBA operon encoding cytosine permease and cytosine deaminase. Mol. Microbiol. 6: 1335-1344.
De Koning, H. and G. Diallinas. (2000). Nucleobase transporters. Molec. Memb. Biol. 75: 75-94.
Enjo, F., K. Nosaka, M. Ogata, A. Iwashima, and H. Nishimura. (1997). Isolation and characterization of a thiamin transport gene, THI10, from Saccharomyces cerevisiae. J. Biol. Chem. 272: 19165-19170.
Gabriel, F., A. Sabra, S. El-Kirat-Chatel, S. Pujol, V. Fitton-Ouhabi, D. Brèthes, K. Dementhon, I. Accoceberry, and T. Noël. (2014). Deletion of the uracil permease gene confers cross-resistance to 5-fluorouracil and azoles in Candida lusitaniae and highlights antagonistic interaction between fluorinated nucleotides and fluconazole. Antimicrob. Agents Chemother. 58: 4476-4485.
Goudela, S., H. Tsilivi, and G. Diallinas. (2006). Comparative kinetic analysis of AzgA and Fcy21p, prototypes of the two major fungal hypoxanthine-adenine-guanine transporter families. Mol. Membr. Biol. 23: 291-303.
Kazmier K., Sharma S., Islam SM., Roux B. and Mchaourab HS. (2014). Conformational cycle and ion-coupling mechanism of the Na+/hydantoin transporter Mhp1. Proc Natl Acad Sci U S A. 111(41):14752-7.
Krypotou E., Kosti V., Amillis S., Myrianthopoulos V., Mikros E. and Diallinas G. (2012). Modeling, substrate docking, and mutational analysis identify residues essential for the function and specificity of a eukaryotic purine-cytosine NCS1 transporter. J Biol Chem. 287(44):36792-803.
Krypotou, E., T. Evangelidis, J. Bobonis, A.A. Pittis, T. Gabaldón, C. Scazzocchio, E. Mikros, and G. Diallinas. (2015). Origin, diversification and substrate specificity in the family of NCS1/FUR transporters. Mol. Microbiol. 96: 927-950.
Ma, P., S.G. Patching, E. Ivanova, J.M. Baldwin, D. Sharples, S.A. Baldwin, and P.J. Henderson. (2016). The allantoin transport protein, PucI, from Bacillus subtilis: evolutionary relationships, amplified expression, activity and specificity. Microbiology. [Epub: Ahead of Print]
Moraes, T.F. and R.A. Reithmeier. (2012). Membrane transport metabolons. Biochim. Biophys. Acta. 1818: 2687-2706.
Papadaki, G.F., S. Amillis, and G. Diallinas. (2017). Substrate Specificity of the FurE Transporter Is Determined by Cytoplasmic Terminal Domain Interactions. Genetics 207: 1387-1400.
Pinson, B., C. Napias, J. Chevallier, P.J.A. Van den Broek, and D. Brèthes. (1997). Characterization of the Saccharomyces cerevisiae cytosine transporter using energizable plasma membrane vesicles. J. Biol. Chem. 272: 28918-28924.
Rapp, M., J. Schein, K.A. Hunt, V. Nalam, G.S. Mourad, and N.P. Schultes. (2016). The solute specificity profiles of nucleobase cation symporter 1 (NCS1) from Zea mays and Setaria viridis illustrate functional flexibility. Protoplasma 253: 611-623.
Rodionov, D.A., A.G. Vitreschak, A.A. Mironov, and M.S. Gelfand. (2002). Comparative genomics of thiamin biosynthesis in procaryotes. New genes and regulatory mechanisms. J. Biol. Chem. 277: 48949-48959.
Rodionov, D.A., C. Yang, X. Li, I.A. Rodionova, Y. Wang, A.Y. Obraztsova, O.P. Zagnitko, R. Overbeek, M.F. Romine, S. Reed, J.K. Fredrickson, K.H. Nealson, and A.L. Osterman. (2010). Genomic encyclopedia of sugar utilization pathways in the Shewanella genus. BMC Genomics 11: 494.
Rodionov, D.A., P. Hebbeln, A. Eudes, J. ter Beek, I.A. Rodionova, G.B. Erkens, D.J. Slotboom, M.S. Gelfand, A.L. Osterman, A.D. Hanson, and T. Eitinger. (2009). A novel class of modular transporters for vitamins in prokaryotes. J. Bacteriol. 191: 42-51.
Rodriguez, C., J.C. Bloch, and M.R. Chevallier. (1995). The immunodetected yeast purine-cytosine permease is not N-linked glycosylated, nor are glycosylation sequences required to have a functional permease. Yeast 11: 15-23.
Saier, M.H., Jr., B.H. Eng, S. Fard, J. Garg, D.A. Haggerty, W.J. Hutchinson, D.L. Jack, E.C. Lai, H.J. Liu, D.P. Nusinew, A.M. Omar, S.S. Pao, I.T. Paulsen, J.A. Quan, M. Sliwinski, T.-T. Tseng, S. Wachi, and G.B. Young. (1999). Phylogenetic characterization of novel transport protein families revealed by genome analyses. Biochim. Biophys. Acta 1422: 1-56.
Schein, J.R., K.A. Hunt, J.A. Minton, N.P. Schultes, and G.S. Mourad. (2013). The nucleobase cation symporter 1 of Chlamydomonas reinhardtii and that of the evolutionarily distant Arabidopsis thaliana display parallel function and establish a plant-specific solute transport profile. Plant Physiol. Biochem 70: 52-60.
Schultz, A.C., P. Nygaard, and H.H. Saxild. (2001). Functional analysis of 14 genes that constitute the purine catabolic pathway in Bacillus subtilis and evidence for a novel regulon controlled by the PucR transcription activator. J. Bacteriol. 183: 3293-3302.
Smits, P.H.M., M. De Haan, C. Maat, and L.A. Grivell. (1994). The complete sequence of a 33 kb fragment on the right arm of chromosome II from Saccharomyces cerevisiae reveals 16 open reading frames, including ten new open reading frames, five previously identified genes and a homologue of the SCO1 gene. Yeast 10(Suppl A): S75-S80.
Stolz, J. and M. Vielreicher. (2003). Tpn1p, the plasma membrane vitamin B6 transporter of Saccharomyces cerevisiae. J. Biol. Chem. 278: 18990-18996.
Suzuki, S., and P.J. Henderson. (2006). The hydantoin transport protein from Microbacterium liquefaciens. J. Bacteriol. 188: 3329-3336.
Vlanti, A. and G. Diallinas. (2008). The Aspergillus nidulans FcyB cytosine-purine scavenger is highly expressed during germination and in reproductive compartments and is downregulated by endocytosis. Mol. Microbiol. 68: 959-977.
Wagner, R., J. de Montigny, P. de Wergifosse, J.L. Souciet, and S. Potier. (1998). The ORF YBL042 of Saccharomyces cerevisiae encodes a uridine permease. FEMS Microbiol. Lett. 159: 69-75.
Weyand, S., T. Shimamura, S. Yajima, S. Suzuki, O. Mirza, K. Krusong, E.P. Carpenter, N.G. Rutherford, J.M. Hadden, J. O'Reilly, P. Ma, M. Saidijam, S.G. Patching, R.J. Hope, H.T. Norbertczak, P.C. Roach, S. Iwata, P.J. Henderson, and A.D. Cameron. (2008). Structure and molecular mechanism of a nucleobase-cation-symport-1 family transporter. Science 322: 709-713.
Witz, S., B. Jung, S. Fürst, and T. Möhlmann. (2012). De novo pyrimidine nucleotide synthesis mainly occurs outside of plastids, but a previously undiscovered nucleobase importer provides substrates for the essential salvage pathway in Arabidopsis. Plant Cell 24: 1549-1559.
Witz, S., P. Panwar, M. Schober, J. Deppe, F.A. Pasha, M.J. Lemieux, and T. Möhlmann. (2014). Structure-function relationship of a plant NCS1 member--homology modeling and mutagenesis identified residues critical for substrate specificity of PLUTO, a nucleobase transporter from Arabidopsis. PLoS One 9: e91343.
Yoo, H.S., T.S. Cunningham, and T.G. Cooper. (1992). The allantoin and uracil permease gene sequences of Saccharomyces cerevisiae are nearly identical. Yeast 8: 997-1006.
Zhang, J., K.M. Smith, T. Tackaberry, X. Sun, P. Carpenter, M.D. Slugoski, M.J. Robins, L.P. Nielsen, I. Nowak, S.A. Baldwin, J.D. Young, and C.E. Cass. (2006). Characterization of the transport mechanism and permeant binding profile of the uridine permease Fui1p of Saccharomyces cerevisiae. J. Biol. Chem. 281: 28210-28221.